Relations of Homo sapiens ADGRF5P1 in Comparative Toxicogenomics Database, through Pathway Commons

ADGRF5P1 is affected by S-(1,2-dichlorovinyl)-L-cysteine [PMID 35811015]; lipopolysaccharide [PMID 35811015].